ethinylestradiol
Type: metabolite, approved drug

Targets:
- Estrogen receptor-α [ESR1] (agonist, selective; pIC50 8.7; human; PMID 16722623)
- Estrogen receptor-β [ESR2] (agonist; pIC50 8.1; human; PMID 16722623)
- Proton-coupled Amino acid Transporter 1 [SLC36A1] (inhibitor, inhibition; pIC50 4.3-4.6; human; PMID 32835702)